Kcnj15 (MGI:MGI:1310000)
GO-CAM causal activity model. Organism: Mus musculus.

Annotated activities:
- Kcnj15 acts causally upstream of or within potassium ion transport [direct assay: PMID 9882736]
- Kcnj15 has potassium channel activity [direct assay: PMID 9882736]
- Kcnj15 has protein binding; input Patj [physical interaction: PMID 9647694]
Other statements:
- Kcnj15 (located in membrane) [curator inference: PMID 9882736]